Type: small molecule
Organism: Homo sapiens

Curated causal relations that act on it:
- ECHS1 (Enoyl-CoA hydratase, mitochondrial) up-regulates the quantity of [this small molecule] by chemical modification.
  Evidence (PMID 40804397; Homo sapiens): The ECHS1 (short-chain enoyl-CoA hydratase 1) gene is critical for mitochondrial fatty acid β-oxidation and branched-chain amino acid metabolism. In particular, enzymatic assays and molecular characterization from the late 20th to early 21st century confirmed that ECHS1 catalyzes the hydration of short-chain enoyl-CoA, a key step in mitochondrial β-oxidation, essential for metabolic stability.
- trans-hex-2-enoyl-CoA(4-) (small molecule) up-regulates the quantity of [this small molecule] as its precursor.
  Evidence (PMID 40804397; Homo sapiens): The ECHS1 (short-chain enoyl-CoA hydratase 1) gene is critical for mitochondrial fatty acid β-oxidation and branched-chain amino acid metabolism. In particular, enzymatic assays and molecular characterization from the late 20th to early 21st century confirmed that ECHS1 catalyzes the hydration of short-chain enoyl-CoA, a key step in mitochondrial β-oxidation, essential for metabolic stability.
- HADH (Hydroxyacyl-coenzyme A dehydrogenase, mitochondrial) down-regulates the quantity of [this small molecule] by chemical modification.
  Evidence (PMID 16176262; Homo sapiens): 3-Hydroxyacyl-CoA dehydrogenase (HAD) functions in mitochondrial fatty acid beta-oxidation by catalyzing the oxidation of straight chain 3-hydroxyacyl-CoAs.

Regulated entity: (S)-3-hydroxyhexanoyl-CoA
Identifier: CHEBI:28276